folr1 is necessary for the formation of neural tube
GO-CAM causal activity model. Organism: Xenopus laevis.

Activities:
1. intracellularly calcium-gated channel activity, enabled by folr1.L [loss-of-function mutant phenotype: PMID 38388461]
   part of: neural fold folding (part of neural tube closure) [PMID 38388461]

Gene products: folr1.L